# C1y-C5x:*-*:C1x+C2y+O1a-C1x+C2y+O5x
KEGG reaction class RC00850 (atom-type changes at the reaction centre, the different atoms and the matched atoms)

Substrate-product pairs
- (-)-trans-Carveol / (-)-Carvone
- (-)-Carvone / (4R,6R)-cis-Carveol
- (+)-Sabinone / (+)-cis-Sabinol
- 6-Hydroxycyclohex-1-ene-1-carbonyl-CoA / 6-Oxocyclohex-1-ene-1-carbonyl-CoA
- Pinocarvone / Pinocarveol
- (+)-(S)-Carvone / (4S,6S)-cis-Carveol
- (+)-(S)-Carvone / (+)-trans-Carveol
- (5S)-Albaflavenol / Albaflavenone
- Albaflavenone / (5R)-Albaflavenol

Reactions
- (-)-trans-Carveol + NADP+ <=> (-)-Carvone + NADPH + H+ (R03114)
- (+)-cis-Sabinol + NAD+ <=> (+)-Sabinone + NADH + H+ (R03745)
- 6-Hydroxycyclohex-1-ene-1-carbonyl-CoA + NAD+ <=> 6-Oxocyclohex-1-ene-1-carbonyl-CoA + NADH + H+ (R05581)
- (+)-trans-Carveol + NAD+ <=> (+)-(S)-Carvone + NADH + H+ (R06117)
- (4R,6R)-cis-Carveol <=> (-)-Carvone (R06374)
- (4S,6S)-cis-Carveol <=> (+)-(S)-Carvone (R06375)
- Pinocarveol <=> Pinocarvone + H+ (R06405)
- (5S)-Albaflavenol + 2 Reduced [2Fe-2S] ferredoxin + 2 H+ + Oxygen <=> Albaflavenone + 2 Oxidized [2Fe-2S] ferredoxin + 2 H2O (R08852)
- (5R)-Albaflavenol + 2 Reduced [2Fe-2S] ferredoxin + 2 H+ + Oxygen <=> Albaflavenone + 2 Oxidized [2Fe-2S] ferredoxin + 2 H2O (R08854)

Pathways
- Benzoate degradation (rn00362)
- Monoterpenoid biosynthesis (rn00902)
- Limonene degradation (rn00903)
- Pinene, camphor and geraniol degradation (rn00907)
- Sesquiterpenoid and triterpenoid biosynthesis (rn00909)
- Metabolic pathways (rn01100)
- Microbial metabolism in diverse environments (rn01120)
- Degradation of aromatic compounds (rn01220)

Orthologs
- 6-hydroxycyclohex-1-ene-1-carbonyl-CoA dehydrogenase [EC:1.1.1.368] (K07538)
- (+)-trans-carveol dehydrogenase [EC:1.1.1.275] (K12466)
- epi-isozizaene 5-monooxygenase / beta-farnesene synthase [EC:1.14.15.39 4.2.3.47] (K12645)
- (-)-trans-carveol dehydrogenase [EC:1.1.1.243] (K14730)
- limonene hydroxylase [EC:1.14.14.51 1.14.14.52 1.1.1.243 1.1.1.144] (K14732)
